MNXR194065: reaction in the MetaNetX namespace

Reaction: UDP + a neolactoside nLc4Cer + H(+) = UDP-alpha-D-galactose + beta-D-GlcNAc-(1->3)-beta-D-Gal-(1->4)-beta-D-Glc-(1<->1)-ceramide
Mass and charge balanced.
Compounds:
- UDP (MNXM1102128; chebi:58223), C9H11N2O12P2, charge -3, SMILES O=C1C=CN([C@@H]2O[C@H](COP(=O)([O-])OP(=O)([O-])[O-])[C@@H](O)[C@H]2O)C(=O)N1
- a neolactoside nLc4Cer (MNXM162661; chebi:90376), C30H50N2O23*2, charge 0, SMILES [*]C(=O)N[C@@H](CO[C@@H]1O[C@H](CO)[C@@H](O[C@@H]2O[C@H](CO)[C@H](O)[C@H](O[C@@H]3O[C@H](CO)[C@@H](O[C@@H]4O[C@H](CO)[C@H](O)[C@H](O)[C@H]4O)[C@H](O)[C@H]3NC(C)=O)[C@H]2O)[C@H](O)[C@H]1O)[C@@H]([*])O
- H(+) (MNXM1; mnx:PROTON), H, charge 1, SMILES [H+]
- UDP-alpha-D-galactose (MNXM1104754; chebi:66914), C15H22N2O17P2, charge -2, SMILES O=C1C=CN([C@@H]2O[C@H](COP(=O)([O-])OP(=O)([O-])O[C@H]3O[C@H](CO)[C@H](O)[C@H](O)[C@H]3O)[C@@H](O)[C@H]2O)C(=O)N1
- beta-D-GlcNAc-(1->3)-beta-D-Gal-(1->4)-beta-D-Glc-(1<->1)-ceramide (MNXM742973; chebi:142587), C24H40N2O18*2, charge 0, SMILES [*]C(=O)N[C@@H](CO[C@@H]1O[C@H](CO)[C@@H](O[C@@H]2O[C@H](CO)[C@H](O)[C@H](O[C@@H]3O[C@H](CO)[C@@H](O)[C@H](O)[C@H]3NC(C)=O)[C@H]2O)[C@H](O)[C@H]1O)[C@@H]([*])O

The same reaction in each source database:
- Rhea 61060: beta-D-GlcNAc-(1->3)-beta-D-Gal-(1->4)-beta-D-Glc-(1<->1)-ceramide + UDP-alpha-D-galactose = a neolactoside nLc4Cer + UDP + H(+)
